Reaction: NADH (MNXM10) + 4-oxo-L-proline (MNXM1370827) + H(+) (MNXM1) = NAD(+) (MNXM8) + cis-4-hydroxy-L-proline (MNXM90406)
Mass and charge balanced.

The same reaction in each source database:
- KEGG: cis-4-Hydroxy-L-proline + NAD+ <=> 4-Oxoproline + NADH + H+
- MetaCyc: cis-4-hydroxy-L-proline + NAD+ <=> 4-oxo-L-proline + NADH + H+
- Rhea: cis-4-hydroxy-L-proline + NAD(+) = 4-oxo-L-proline + NADH + H(+)
- ModelSEED: NAD + L-Hydroxyproline = NADH + H+ + 4-Oxoproline

Names: cis-4-hydroxy-L-proline:NAD+ oxidoreductase (4-oxo-L-proline forming); 4-hydroxy-L-proline:NAD+ oxidoreductase; R07146; 4-oxoproline reductase
EC numbers: 1.1.1.104 (4-oxoproline reductase)
Source identifiers: KEGG R07146, MetaCyc 4-OXOPROLINE-REDUCTASE-RXN, Rhea 13601, ModelSEED rxn04944
MetaNetX MNXR197575
